Summarization of DDT pathway selection in spn1 strains
Genome Instability Is Promoted by the Chromatin-Binding Protein Spn1 in Saccharomyces cerevisiae. Alison K. Thurston, et al. Genetics. 2018 Dec;210(4):1227-1237. PMC6283154, F6

Summarization of DDT pathway selection in spn1 strains. Cells tightly regulate the balance between error-free (template switch) and error-prone (TLS) DDT subpathways. In wild-type cells, utilization of both subpathways results in wild-type levels of genome instability. We predict that Spn1141-305 shifts the regulation, such that cells utilize the error-free subpathway more than wild-type cells, resulting in MMS resistance, HU sensitivity, decreased level of spontaneous and damage-induced mutation rates, and increased chronological longevity. BER, base excision repair; DDT, DNA-damage tolerance; HR, homologous recombination; NER, nucleotide excision repair; TLS, translesion synthesis.

Candidate Homo sapiens genes, from OCR of the figure and alias matching: BCL10, REV1, RMI1
